Hydrochlorothiazide
Rattus norvegicus, Comparative Toxicogenomics Database, MeSH D006852

Hydrochlorothiazide results in decreased expression of mRNA:
- Agtr1a, Bdkrb1 (PMID 18796534)
- Aqp2, Avpr2 (PMID 17584643)
- Ccl2 (PMID 19627010)

Hydrochlorothiazide results in increased expression of mRNA:
- Ace, Cyp11b2, Klk1, Nr3c2 (PMID 18796534)

Hydrochlorothiazide results in increased expression of protein:
- Atp6v1b1 (PMID 17311909)
- Slc22a6 (PMID 12897087)

Hydrochlorothiazide results in decreased expression of protein:
- Aqp2 (PMID 17584643)

Hydrochlorothiazide results in decreased activity of protein:
- Cat (PMID 23707192)

Hydrochlorothiazide affects the expression of mRNA:
- Cma1 (PMID 18796534)

Hydrochlorothiazide results in increased activity of protein:
- Ren (PMID 11135058)

Interactions in context:
- Hydrochlorothiazide inhibits the reaction [Nitric Oxide deficiency results in increased expression of ACE mRNA] (PMID 16326922)
- Hydrochlorothiazide inhibits the reaction [Nitric Oxide deficiency results in increased expression of ACTA1 mRNA] (PMID 16326922)
- Hydrochlorothiazide inhibits the reaction [Lithium results in decreased expression of AQP2 protein] (PMID 15504936)
- [Hydrochlorothiazide co-treated with Fructose] results in decreased activity of CAT protein (PMID 23707192)
- [Troglitazone co-treated with [Hydrochlorothiazide co-treated with Hydralazine co-treated with Reserpine]] results in decreased expression of CDKN1B protein (PMID 11318962)
- [Hydrochlorothiazide co-treated with Hydralazine co-treated with Reserpine] inhibits the reaction [Desoxycorticosterone Acetate affects the localization of CDKN2A protein] (PMID 18504326)
- [Hydrochlorothiazide co-treated with Hydralazine co-treated with Reserpine] inhibits the reaction [Desoxycorticosterone Acetate results in increased expression of CDKN2A mRNA] (PMID 18504326)
- Hydrochlorothiazide promotes the reaction [candesartan results in decreased expression of CYBA] (PMID 21107329)
- Hydrochlorothiazide promotes the reaction [candesartan results in decreased expression of CYBB] (PMID 21107329)
- Hydrochlorothiazide inhibits the reaction [Nitric Oxide deficiency results in increased expression of EDN1 mRNA] (PMID 16326922)
- [Hydralazine co-treated with Hydrochlorothiazide] inhibits the reaction [Cyclosporine results in increased expression of FLT1 mRNA] (PMID 12110003)
- Hydrochlorothiazide inhibits the reaction [Nitric Oxide deficiency results in increased expression of MYH7 mRNA] (PMID 16326922)
- Hydrochlorothiazide inhibits the reaction [Nitric Oxide deficiency results in decreased expression of NOS3 protein] (PMID 16197366)
- Hydrochlorothiazide promotes the reaction [candesartan results in decreased expression of NOX1] (PMID 21107329)
- Hydrochlorothiazide promotes the reaction [candesartan results in decreased expression of NOX4] (PMID 21107329)
- Hydrochlorothiazide inhibits the reaction [Nitric Oxide deficiency results in increased expression of NPPB mRNA] (PMID 16326922)
- [Troglitazone co-treated with [Hydrochlorothiazide co-treated with Hydralazine co-treated with Reserpine]] results in decreased expression of PCNA protein (PMID 11318962)
- [rofecoxib results in decreased activity of PTGS2 protein] inhibits the reaction [Hydrochlorothiazide results in increased abundance of Prostaglandins] (PMID 11703585)
- Hydrochlorothiazide inhibits the reaction [Nitric Oxide deficiency results in increased expression of RAMP2 protein] (PMID 16326922)
- Hydrochlorothiazide inhibits the reaction [Nitric Oxide deficiency results in increased expression of RAMP3 protein] (PMID 16326922)
- [Troglitazone co-treated with [Hydrochlorothiazide co-treated with Hydralazine co-treated with Reserpine]] results in decreased expression of SERPINE1 mRNA (PMID 11318962)
- [Troglitazone co-treated with [Hydrochlorothiazide co-treated with Hydralazine co-treated with Reserpine]] results in decreased expression of SERPINE1 protein (PMID 11318962)

Effects on cell and tissue processes:
- Hydrochlorothiazide results in decreased calcium ion homeostasis, in Urine (PMID 31377058)
- [Hydrochlorothiazide results in decreased calcium ion homeostasis] which results in decreased abundance of Calcium, in Urine (PMID 31377058)
- Hydrochlorothiazide promotes the reaction [1,3,5,6-tetrahydroxyxanthone results in decreased chloride ion homeostasis], in Urine (PMID 31377058)
- Hydrochlorothiazide promotes the reaction [[1,3,5,6-tetrahydroxyxanthone results in decreased chloride ion homeostasis] which results in increased abundance of Chlorine], in Urine (PMID 31377058)
- Hydrochlorothiazide results in decreased chloride ion homeostasis, in Urine (PMID 31377058)
- [Hydrochlorothiazide results in decreased chloride ion homeostasis] which results in increased abundance of Chlorine, in Urine (PMID 31377058)
- Amiloride promotes the reaction [Hydrochlorothiazide affects monoatomic ion transport], in Kidney Tubules, Collecting (PMID 2970886)
- Hydrochlorothiazide affects monoatomic ion transport, in Kidney Tubules, Collecting (PMID 2970886)
- Hydrochlorothiazide promotes the reaction [Amiloride affects monoatomic ion transport], in Kidney Tubules, Collecting (PMID 2970886)
- NPPA inhibits the reaction [Hydrochlorothiazide affects monoatomic ion transport], in Kidney Tubules, Collecting (PMID 2970886)
- Hydrochlorothiazide results in increased pH elevation, in Urine (PMID 31377058)
- Hydrochlorothiazide results in increased positive regulation of renal sodium excretion (PMID 28284659)
- Hydrochlorothiazide results in increased positive regulation of renal sodium excretion, in Urine (PMID 31377058)
- Hydrochlorothiazide promotes the reaction [1,3,5,6-tetrahydroxyxanthone results in increased positive regulation of urine volume], in Urine (PMID 31377058)
- Hydrochlorothiazide promotes the reaction [3-(3-amino-1,2,4-oxadiazol-5-yl)-5-chloro-2,6-pyrazinediamine results in increased positive regulation of urine volume], in Urinary Tract (PMID 7392036)
- Hydrochlorothiazide results in increased positive regulation of urine volume, in Kidney (PMID 11703585)
- Hydrochlorothiazide results in increased positive regulation of urine volume, in Urine (PMID 2901472, 31377058)
- Hydrochlorothiazide results in increased positive regulation of urine volume (PMID 28284659)
- rofecoxib inhibits the reaction [Hydrochlorothiazide results in increased positive regulation of urine volume], in Kidney (PMID 11703585)
- [Hydralazine co-treated with Hydrochlorothiazide] results in decreased regulation of blood pressure, in Blood Vessels (PMID 19763130)
- [Hydrochlorothiazide co-treated with Nitrendipine] results in decreased regulation of blood pressure, in Blood Vessels (PMID 17112411)
- Hydrochlorothiazide inhibits the reaction [[Vitamin K 1 co-treated with Warfarin] results in increased regulation of blood pressure], in Cardiovascular System (PMID 12172322)
- Hydrochlorothiazide promotes the reaction [candesartan results in decreased regulation of blood pressure], in Cardiovascular System (PMID 21107329)
- Hydrochlorothiazide promotes the reaction [Losartan results in decreased regulation of blood pressure], in Cardiovascular System (PMID 17344184)
- Hydrochlorothiazide results in decreased regulation of blood pressure, in Blood Vessels (PMID 17112411, 9379124)
- Hydrochlorothiazide results in decreased regulation of blood pressure, in Cardiovascular System (PMID 17344184, 7684025)
- Losartan promotes the reaction [Hydrochlorothiazide results in decreased regulation of blood pressure], in Cardiovascular System (PMID 17344184)
- [moexipril co-treated with Hydrochlorothiazide] results in decreased regulation of blood pressure, in Blood Vessels (PMID 9379124)
- [Reserpine co-treated with Hydralazine co-treated with Hydrochlorothiazide] results in decreased regulation of blood pressure, in Cardiovascular System (PMID 3011863)
- [Reserpine co-treated with Hydrochlorothiazide co-treated with Hydralazine] results in decreased regulation of blood pressure, in Cardiovascular System (PMID 2996345)
- [Hydralazine co-treated with Hydrochlorothiazide] results in increased regulation of heart rate, in Heart (PMID 19763130)
- Hydrochlorothiazide results in increased renal potassium excretion, in Urine (PMID 31377058)
- Amiloride promotes the reaction [Hydrochlorothiazide results in increased renal sodium excretion], in Kidney Tubules, Collecting (PMID 2970886)
- [Hydrochlorothiazide co-treated with tizolemide] promotes the reaction [Furosemide results in increased renal sodium excretion], in Urinary Tract (PMID 3774022)
- Hydrochlorothiazide promotes the reaction [3-(3-amino-1,2,4-oxadiazol-5-yl)-5-chloro-2,6-pyrazinediamine results in increased renal sodium excretion], in Urinary Tract (PMID 7392036)
- Hydrochlorothiazide promotes the reaction [Amiloride results in increased renal sodium excretion], in Kidney Tubules, Collecting (PMID 2970886)
- Hydrochlorothiazide results in increased renal sodium excretion, in Kidney Tubules, Collecting (PMID 2970886)
- Hydrochlorothiazide results in increased renal sodium excretion, in Kidney (PMID 1311656)
